CALCR: pathway-derived functional interactions
Reactome functional interaction network. Organism: Homo sapiens.

CALCR is acted on by [catalysis, same complex, shared input] GNAS, GNB1, GNG2.
CALCR is acted on by [catalysis, shared input] ADORA2B.
CALCR is acted on by [expression control] BCL11A, EP300, NFKB1, SP1, SP3, SPI1, TCF12.
CALCR is functionally linked, without direction, to [same complex, shared input] CALCA, IAPP.
CALCR is functionally linked, without direction, to [same complex] RAMP1, RAMP2, RAMP3.